Loss of drebrin leads to Abnormality, dendritic spine morphology
Key event relationship 3298, AOP-Wiki
Upstream event: Loss of drebrin
Downstream event: Abnormality, dendritic spine morphology

Taxa (evidence): human, mouse, rat (high)
Life stages: During development and at adulthood (high)
Sex: Mixed

Part of:
- Binding of chemicals to ionotropic glutamate receptors leads to impairment of learning and memory via loss of drebrin from dendritic spines of neurons (AOP 475)

Description:
Drebrin interacts with actin filaments to stabilize and reorganize the actin cytoskeleton within dendritic spines, and plays important roles in regulating spine morphology and synaptic plasticity. Loss of drebrin results in a reduction of mature mushroom-shaped spines and an increase in thin or immature filopodia-like spines.

Evidence collection:
PubMed, consensus, ChatGTP

Weight of evidence:
Early growth response-1 (Egr-1), an inducible zinc finger transcription factor, down-regulates drebrin expression. Golgi staining analyses revealed reduced drebrin protein and dendritic spine density as well as reduced expression of synaptic markers in in vitro hippocampal neurons over-expressing Egr-1 and in vivo indu cible mouse model of Egr-1. (Cho et al. 2017)
Suppression of the upregulation of drebrin adult isoform (drebrin A) by antisense oligonucleotides (AOD) against it attenuated synaptic clustering of PSD-95, as well as clustering of drebrin and F-actin. The application of AOD significantly decreased the density of cluster-type filopodia at 14 DIV(Takahashi et al. 2003)
Drebrin depletion also altered dendritic spine formation, morphology, and reduced levels of dopamine receptor D1 in dendritic spines as evaluated using immunohistochemistry/confocal microscopy. (Jung et al.2015)

Biological plausibility:
high

Empirical evidence:
high

Quantitative understanding:
Quantitative understanding of the abnormality of spine morpjology is still uncertain.

Time scale:
During development (Takahashi et al. 2003; Jung et al. 2015)
Drebrin loss from dendritic spines of cultured neurons induced by glutamate stimulation alters dendritic spine morphology 5 min after the stimulation (Mizui et al. 2014)

Taxonomic applicability:
rat
mouse

References:
Cho C, MacDonald R, Shang J, Cho MJ, Chalifour LE, Paudel HK. Early growth response-1-mediated down-regulation of drebrin correlates with loss of dendritic spines. J Neurochem. 2017 Jul;142(1):56-73. doi: 10.1111/jnc.14031. Epub 2017 Apr 26. PMID: 28369888.
Takahashi H, Sekino Y, Tanaka S, Mizui T, Kishi S, Shirao T. Drebrin-dependent actin clustering in dendritic filopodia governs synaptic targeting of postsynaptic density-95 and dendritic spine morphogenesis. J Neurosci. 2003 Jul 23;23(16):6586-95. doi: 10.1523/JNEUROSCI.23-16-06586.2003. PMID: 12878700; PMCID: PMC6740629.
Jung G, Kim EJ, Cicvaric A, Sase S, Gröger M, Höger H, Sialana FJ, Berger J, Monje FJ, Lubec G. Drebrin depletion alters neurotransmitter receptor levels in protein complexes, dendritic spine morphogenesis and memory-related synaptic plasticity in the mouse hippocampus. J Neurochem. 2015 Jul;134(2):327-39. doi: 10.1111/jnc.13119. Epub 2015 Apr 29. PMID: 25865831.